MIBiG BGC0000386: malleobactin A, malleobactin B, malleobactin C, malleobactin D

Organism: Burkholderia thailandensis E264 (NCBI taxon 271848)
Biosynthetic class: NRPS, Type I
Locus: CP000086.1, positions 2748130-2778630. Evidence linking the locus to the compound: Knock-out studies
Annotation: completeness complete, quality questionable.

Compounds
malleobactin A: C23H40N8O13, 636.2715 Da; SMILES NCCCCNC(=O)[C@H](CCCN(O)C=O)NC(=O)[C@H](CO)NC(=O)[C@H](NC(=O)[C@H](CCCN(=O)=O)NC=O)[C@@H](O)C(O)=O; bioactivity: siderophore; database ids npatlas:NPA010125
malleobactin B: C23H42N8O12, 622.2922 Da; SMILES NCCCCNC(=O)[C@H](CCCN(O)C=O)NC(=O)[C@H](CO)NC(=O)[C@H](NC(=O)[C@H](CCCNO)NC=O)[C@@H](O)C(O)=O; bioactivity: siderophore; database ids npatlas:NPA04563
malleobactin C: C23H40N8O12, 620.2766 Da; SMILES NCCCCNC(=O)[C@H](CCCN(O)C=O)NC(=O)[C@H](CO)NC(=O)[C@H](NC(=O)[C@H](CCCN=O)NC=O)[C@@H](O)C(O)=O; bioactivity: siderophore; database ids npatlas:NPA08351
malleobactin D: C46H80N16O23, 1224.5582 Da; SMILES NCCCCNC(=O)[C@H](CCCN(O)C=O)NC(=O)[C@H](CO)NC(=O)[C@H](NC(=O)[C@H](CCCN=N(=O)CCC[C@H](NC=O)C(=O)N[C@H]([C@@H](O)C(O)=O)C(=O)N[C@@H](CO)C(=O)N[C@@H](CCCN(O)C=O)C(=O)NCCCCN)NC=O)[C@@H](O)C(O)=O; bioactivity: siderophore; database ids npatlas:NPA06044

Genes, in cluster order
BTH_I2414 (ABC39200.1; 247 aa, - strand): conserved hypothetical protein
BTH_I2415 (ABC36518.1; 738 aa, - strand): TonB-dependent siderophore receptor. predicted role: transport
BTH_I2416 (ABC39452.1; 504 aa, - strand): l-ornithine 5-monooxygenase. predicted role: biosynthetic; domains Orn_monoox
BTH_I2417 (ABC37099.1; 1772 aa, - strand): non-ribosomal peptide synthetase, putative. predicted role: biosynthetic; domain order Condensation_LCL - AMP-binding - PCP - Condensation_LCL - PCP
BTH_I2418 (ABC36450.1; 3296 aa, - strand): peptide synthetase-like protein. predicted role: biosynthetic; domain order AMP-binding - PCP - Condensation_LCL - AMP-binding - PCP - Epimerization - TIGR01720 - Condensation_DCL - AMP-binding - PCP
BTH_I2419 (ABC39037.1; 562 aa, + strand): cyclic peptide ABC transporter, ATP-binding protein. predicted role: transport
BTH_I2420 (ABC37936.1; 191 aa, + strand): conserved hypothetical protein
BTH_I2421 (ABC36332.1; 419 aa, - strand): iron compound ABC transporter, periplasmic iron-compound-binding protein. predicted role: transport
BTH_I2422 (ABC37230.1; 264 aa, - strand): ferric iron reductase protein FhuF
BTH_I2423 (ABC38164.1; 659 aa, - strand): iron compound ABC transporter, permease protein. predicted role: transport
fxuB (BTH_I2424, ABC39054.1; 302 aa, - strand): iron compound ABC transporter, ATP-binding protein. predicted role: transport
BTH_I2425 (ABC37410.1; 363 aa, - strand): syringomycin biosynthesis enzyme, putative. predicted role: biosynthetic; domain order TauD
BTH_I2426 (ABC37505.1; 82 aa, - strand): mbtH-like protein. predicted role: biosynthetic, additional
BTH_I2427 (ABC38442.1; 237 aa, - strand): RNA polymerase sigma-70 factor, ECF subfamily. predicted role: regulatory

Assembly line
Module 1 on BTH_I2418 (NRPS type1): condensation (LCL) - adenylation selecting N5-hydroxyornithine
Module 2 on BTH_I2418 (NRPS type1): condensation (LCL) - adenylation selecting aspartic acid [Sequence-based prediction] - epimerase - hydroxylase
Module 3 on BTH_I2418, BTH_I2417 (NRPS type1): condensation (LCL) - adenylation selecting serine
Module 4 on BTH_I2417 (NRPS type1): condensation (LCL) - adenylation selecting N5-formyl-N5-hydroxyornithine

References: PMID 23821334, PMID 24707815, PMID 16452439